Pathway figure: LC-MS lipidomics of renal biopsies for the diagnosis of Fabry disease
Paper: LC-MS lipidomics of renal biopsies for the diagnosis of Fabry disease. Hoda Safari Yazd, et al. J Mass Spectrom Adv Clin Lab. 2021 Nov;22:71-78. PMC8646168, F1

Caption: Metabolic and catabolic pathway of α-GAL A enzyme activity. As described in this figure, α-GAL A is able to break down α bonds in Glycosphingolipid species, therefore, decreased level or absence of this enzyme can lead to the accumulation of Gb3, lyso-Gb3, and Ga2.
